A compound

Properties:
* Formula: C13H21N3O8R2

Reactions:
* this compound + H2O <=> [Protein]-L-threonine + N-Acetyl-D-glucosamine (R09673, EC 3.2.1.169)
* UDP-N-acetyl-alpha-D-glucosamine + [Protein]-L-threonine <=> UDP + this compound (R09677, EC 2.4.1.255)

This compound is [Protein]-3-O-(N-acetyl-D-glucosaminyl)-L-threonine.
KEGG compound C19804
Also called: [Protein]-3-O-(N-acetyl-beta-D-glucosaminyl)-L-threonine

Comment:
* Generic compound in reaction hierarchy

Cross-references:
* PubChem: 135626271
